MNXR189676: Inositol 2-dehydrogenase

Reaction: NADH (MNXM10) + 5-dehydro-2-deoxy-D-gluconate (MNXM1102163) + 2 H(+) (MNXM1) = myo-inositol (MNXM1105941) + NAD(+) (MNXM8)
Mass and charge balanced.
EC numbers: 1.1.1.18 (inositol 2-dehydrogenase)

The same reaction in each source database:
- BiGG INS2D (Inositol 2-dehydrogenase): H+ + Nicotinamide adenine dinucleotide - reduced + 2-Inosose = Myo-Inositol + Nicotinamide adenine dinucleotide
